MetaCyc pathway: reductive acetyl coenzyme A pathway I (homoacetogenic bacteria)

17 reactions in ModelSEED biochemistry, ordered through shared intermediates.

1. rxn00103 | formate:NADP+ oxidoreductase | NADP + Formate <=> NADPH + CO2 | EC 1.17.1.10, 1.2.1.43
2. rxn00690 | Formate:tetrahydrofolate ligase (ADP-forming) | ATP + Formate + Tetrahydrofolate <=> ADP + Phosphate + 10-Formyltetrahydrofolate | EC 6.3.4.3; dG'0 -2.3 +/- 0.0 kcal/mol (openTECR)
3. rxn01211 | 5,10-Methenyltetrahydrofolate 5-hydrolase (decyclizing) | H2O + 5-10-Methenyltetrahydrofolate <=> H+ + 10-Formyltetrahydrofolate | EC 3.5.4.9; dG'0 -0.4 +/- 1.3 kcal/mol (openTECR)
4. rxn42418 | unnamed reaction | 2 Oxidized-ferredoxins + 5-METHYL-THF-GLU-N <=> 2 H+ + METHYLENE-THF-GLU-N + 2 Reduced-ferredoxins | EC 1.5.7.1
5. rxn47599 | unnamed reaction | NADP + METHYLENE-THF-GLU-N <=> NADPH + 5-10-METHENYL-THF-GLU-N | EC 1.5.1.5
6. rxn46254 | unnamed reaction | H2O + 5-10-METHENYL-THF-GLU-N <=> H+ + FORMYL-THF-GLU-N | EC 3.5.4.9
7. rxn46861 | unnamed reaction | ATP + Formate + THF-GLU-N <=> ADP + Phosphate | EC 6.3.4.3
8. rxn47086 | unnamed reaction | NAD + 5-METHYL-THF-GLU-N <=> NADH + H+ + METHYLENE-THF-GLU-N | EC 1.5.1.20
9. rxn00907 | 5,10-methylenetetrahydrofolate:NADP+ oxidoreductase | NADP + 5-10-Methylenetetrahydrofolate <=> NADPH + 5-10-Methenyltetrahydrofolate | EC 1.5.1.5; dG'0 1.2 +/- 0.0 kcal/mol (openTECR)
10. rxn04954 | 5-methyltetrahydrofolate:NAD+ oxidoreductase | NAD + 5-Methyltetrahydrofolate <=> NADH + H+ + 5-10-Methylenetetrahydrofolate | EC 1.5.1.20
11. rxn17208 | carbon-monoxide dehydrogenase (ferredoxin) | H2O + CO + Oxidized-ferredoxins <=> CO2 + 3 H+ + Reduced-ferredoxins | EC 1.2.7.4
12. rxn19033 | acetyl-CoA:corrinoid protein O-acetyltransferase | Acetyl-CoA + Corrinoid-Fe-S-proteins <=> CoA + CO + Methylated-corrinoid-Fe-S-Proteins | EC 2.3.1.169
13. rxn20191 | METHCOCLTH-RXN.c | Tetrahydrofolate + Methylated-corrinoid-Fe-S-Proteins <=> 5-Methyltetrahydrofolate + Corrinoid-Fe-S-proteins | EC 2.1.1.-
14. rxn24034 | 5-methyltetrahydrofolate:ferredoxin oxidoreductase | 5-Methyltetrahydrofolate + 2 Oxidized-ferredoxins <=> 2 H+ + 5-10-Methylenetetrahydrofolate + 2 Reduced-ferredoxins | EC 1.5.7.1
15. rxn40505 | unnamed reaction | H2O + CO + 2 Oxidized-ferredoxins <=> CO2 + 3 H+ + 2 Reduced-ferredoxins | EC 1.2.7.4
16. rxn42894 | unnamed reaction | Methylated-corrinoid-Fe-S-Proteins + THF-GLU-N <=> H+ + MTAC | EC 2.1.1.258
17. rxn46111 | unnamed reaction | Acetyl-CoA + 2 H+ + MTAC <=> CoA + CO + Methylated-corrinoid-Fe-S-Proteins | EC 2.3.1.169

Classes: Autotrophic CO2 Fixation; CO2 Fixation; C1 Compound Utilization and Assimilation; Degradation/Utilization/Assimilation

Contained in: Methanobacterium thermoautotrophicum biosynthetic metabolism

Contains: formate assimilation into 5,10-methylenetetrahydrofolate